Complex: Laminin-311 complex variant B
Organism: Homo sapiens
Complex Portal accession: CPX-3166
Also called: LM-3B11; LM-6B
Assembly: Heterotrimer.

Major component of basment membranes which binds to cells via a high affinity, cell-surface receptor. Role in the attachment, migration and organization of cells into tissues during embryonic development by interacting with other extracellular matrix components. Assembles into fibrils in a process which requires GTPase activity and the involvement of the actin network.

Properties: Complex glycoprotein, consisting of three different polypeptide chains (alpha, beta, gamma), which are bound to each other by disulfide bonds into a cross-shaped molecule comprising one long and three short arms with globules at each end.

Gene Ontology: laminin-6 complex (GO:0005611); extracellular matrix structural constituent (GO:0005201); regulation of cell migration (GO:0030334); regulation of embryonic development (GO:0045995); regulation of cell adhesion (GO:0030155)

Components:
- LAMB1 (Laminin subunit beta-1, UniProt P07942), 1 copy
- LAMC1 (Laminin subunit gamma-1, UniProt P11047), 1 copy
- LAMA3 (Laminin subunit alpha-3, UniProt Q16787-2), 1 copy

hu.MAP: huMAP3_01175.1
Evidence: biological system reconstruction evidence based on inference from background scientific knowledge used in manual assertion (ECO:0005547)
References: PMID 17453709